MNXR164447: reaction in the MetaNetX namespace

Reaction: NADP(+) (MNXM5) [side 1] + 2 e(-) (MNXM861) [side 2] = NADPH (MNXM738702) [side 1]
Not balanced or not checked. Transport between compartments.

The same reaction in each source database:
- MetaCyc RXN-19772: NADP+ [outside] + H+ [outside] + 2 E- [inside] => NADPH [outside]
